Pathway: L-threonine biosynthesis
Organism: Thermotoga maritima (strain ATCC 43589 / DSM 3109 / JCM 10099 / NBRC 100826 / MSB8)

Class: Amino-acid biosynthesis

Sub-pathway: L-threonine from L-aspartate
Step 4 of 5: Homoserine kinase, gene thrB (TM_0545), UniProt Q9WZ15, EC 2.7.1.39
  L-homoserine + ATP = O-phospho-L-homoserine + ADP + H(+) [RHEA:13985]
  Location: Cytoplasm
  Function: Catalyzes the ATP-dependent phosphorylation of L-homoserine to L-homoserine phosphate.
  Evidence for the pathway: by sequence model
